Reaction: 5-hydroxymethylcytosine in DNA,2-oxoglutarate:oxygen oxidoreductase
KEGG reaction R13108

[Equation]
5-Hydroxymethylcytosine in DNA + 2-Oxoglutarate + Oxygen <=> 5-Formylcytosine in DNA + Succinate + CO2 + H2O

[Compounds]
- H2O (C00001, H2O)
- Oxygen (C00007, O2)
- CO2 (C00011, CO2)
- 2-Oxoglutarate (C00026, C5H6O5)
- Succinate (C00042, C4H6O4)
- 5-Hydroxymethylcytosine in DNA (C21031, C10H16N3O8P(C5H8O5PR)n(C5H8O5PR)n)
- 5-Formylcytosine in DNA (C22620)

[Enzymes]
- methylcytosine dioxygenase (EC 1.14.11.80)

[Cross-references]
- RHEA: 53831
